Organism: Arabidopsis thaliana
Source: PlantGSEA

Genes (214):
AACT1, ABCI21, ACO2, AHP1, AIG2, AKN2, ALDH3F1, ANK, ANNAT4, APL3, APRL6, APS3, ARA4, AT1G04040, AT1G07440, AT1G09500, AT1G11330, AT1G14960, AT1G23110, AT1G25275, AT1G29720, AT1G33590, AT1G33600, AT1G35350, AT1G52000,
AT1G55450, AT1G58280, AT1G65820, AT1G68600, AT1G70810, AT1G71140, AT1G72910, AT1G73325, AT1G76520, AT2G03980, AT2G16005, AT2G17500, AT2G23910, AT2G25100, AT2G30600, AT2G32580, AT2G37540, AT2G43150, AT2G43530, AT2G43590, AT2G45180, AT2G46640, AT2G48020, AT3G01060, AT3G02630,
AT3G04210, AT3G10260, AT3G10720, AT3G11780, AT3G11810, AT3G14200, AT3G14220, AT3G15356, AT3G16230, AT3G22600, AT3G23550, AT3G28480, AT3G28550, AT3G28940, AT3G42140, AT3G44450, AT3G45770, AT3G54580, AT3G62040, AT4G11290, AT4G14090, AT4G16380, AT4G19390, AT4G19410, AT4G24350,
AT4G27300, AT4G30170, AT4G31420, AT4G36500, AT4G36850, AT5G03350, AT5G14920, AT5G17820, AT5G18380, AT5G19240, AT5G19250, AT5G20190, AT5G22580, AT5G35480, AT5G35735, AT5G37990, AT5G40450, AT5G44020, AT5G51010, AT5G53420, AT5G57345, AT5G57785, AT5G58390, AT5G59540, AT5G59670,
AT5G61605, ATMDAR2, AVA-P1, BAM6, BGLU21, BIL4, BT1, BT4, C4H, CAM5, CEP2, CLH1, CML42, COPT5, CRCK2, CRK4, CYP705A5, CYP708A2, CYP71B7, CYP83A1, CYSC1, DCF, DFR, DIN11, DRT100,
ENH1, EP1, FAMT, FER1, FLA9, FLDH, FNR2, GDPD5, GER2, GGP1, GLE1, GSTF12, GSTF8, GSTF9, GSTU26, GUS3, HHP4, IAA7, ICS2, IMD2, IMS2, JAL23, JAZ6, LCR67, LDOX,
LHCB4.3, LURP1, LZF1, MEE3, MES18, MGD2, MGDC, MLP328, MLP329, MPK3, MRU1, MVP1, NADP-ME2, NIP1;2, NIT4, NYC1, OASA1, OPCL1, OPR3, PAP12, PCC1, PDF1.2, PDF1.2b, PDF1.2c, PDF1.3,
PDIL2-2, PECT1, PFA-DSP2, PGIP2, PIP1A, PKS1, PLA2A, PLP1, PME44, PMEPCRA, PR5, PRXCA, PS2, PSBR, PYL4, RHS13, RLP26, RTFL17, RUS3, SAPX, SCPL11, SDH5, SIP2, SOT12, SOT16,
SPP2, SPX1, ST4B, SVP, SWEET17, TBL45, THAS1, TSB1, UGT72E2, UMAMIT30, VAG2, VSP2, XTH14, XYL4

Set: NELSON_35S-CBF4_DN
Down-regulated genes -35S::CBF4 (TableS3 PubmedID:17923671)
Collection: Literature
